the co-stimulatory signal during t-cell activation
Signed pathway graph from BioCarta. Organism: Homo sapiens.

- CTLA4 activates or gives rise to (+) CTLA-4/CD80; CD28; CTLA-4/CD86
- B7-H/ICOS is a complex of ICOSLG, ICOS
- B7-H/ICOS promotes (+) negative regulation of alpha-beta T cell activation (process)
- MHC II/TCR-CD3 is a complex of MHC class II, TCR-CD3
- MHC II/TCR-CD3 promotes (+) T cell activation (process)
- CD28/CD80 is a complex of CD80, CD28
- CD28/CD80 activates or gives rise to (+) CD28; CTLA-4/CD80; PI3K; GRB2; LCK
- CTLA-4/CD80 activates or gives rise to (+) PTPN11
- CD28/CD86 is a complex of CD86, CD28
- CD28/CD86 activates or gives rise to (+) CD28; CTLA-4/CD86; GRB2; PI3K; LCK
- LCK promotes (+) T cell activation (process)
- PI3K promotes (+) T cell activation (process)
- GRB2 activates or gives rise to (+) ITK
- ITK promotes (+) T cell activation (process)
- CTLA-4/CD86 activates or gives rise to (+) PTPN11
- PTPN11 suppresses (-) T cell activation (process)

Genes (10): CD28, CD80, CD86, CTLA4, GRB2, ICOS, ICOSLG, ITK, LCK, PTPN11